Text mining of the figure suggests these Homo sapiens genes: RHO, SMAD7, SMAD5, SMAD1, SMAD2, SMAD3, SMAD6
Text mining of the figure suggests these Mus musculus genes: Actr2, Rho, Smad7, Smad5, Smad1, Smad2, Smad3, Smad6

Caption: Signal transduction by TGFβ family members. TGFβ and BMP dimers induce heteromeric complex formation between specific type II and type I receptors. The type II receptors then transphosphorylate the type I receptors, leading to their activation. Subsequently, the type I receptor propagates the signal into the cell by phosphorylating receptor-regulated (R)-Smads, which form heteromeric complexes with Smad4 (common (Co)-Smad) and translocate in the nucleus where by interacting with other transcription factors regulate gene transcriptional responses (canonical Smad signaling pathway). Inhibitory (I) Smads 6 and 7 inhibit receptor activation of R-Smads. In addition, the activated type I receptors can activate non-Smad pathways (non-Smad signaling pathway).
Paper: TGFβ Signaling and Cardiovascular Diseases. Evangelia Pardali, et al. Int J Biol Sci. 2012;8(2):195-213. PMC3258560, F1
Pathway figure: Signal transduction by TGFB family members
